1,2-diacylglycerol
Rattus norvegicus, Comparative Toxicogenomics Database, MeSH C011439

Interactions in context:
- INS1 protein results in increased abundance of 1,2-diacylglycerol (PMID 1847587)
